Relations of Homo sapiens LINC00933 in Comparative Toxicogenomics Database, through Pathway Commons

LINC00933 is affected by bisphenol A [PMID 31601247]; fulvestrant [PMID 31601247].